Chrm2
Organism: Mus musculus
Protein name: Muscarinic acetylcholine receptor M2

Ligands in cell-cell communication lists:
1. Acetylcholine: listed by MEBOCOST; metabolite receptor; PMID 23743182
2. Ach (made or released through Chat+Slc18a3): listed by NeuronChatDB; Neurotransmitter
3. Agt (Angiotensinogen): listed by NicheNet v1; predicted
4. Apln (Apelin): listed by NicheNet v1; predicted
5. Avp (Vasopressin-neurophysin 2-copeptin): listed by NicheNet v1; predicted
6. Ccl19 (C-C motif chemokine 19): listed by NicheNet v1; predicted
7. Ccl20 (C-C motif chemokine 20): listed by NicheNet v1; predicted
8. Ccl21a (C-C motif chemokine 21a): listed by NicheNet v1; predicted
9. Ccl25 (C-C motif chemokine 25): listed by NicheNet v1; predicted
10. Ccl28 (C-C motif chemokine 28): listed by NicheNet v1; predicted
11. Ccl5 (C-C motif chemokine 5): listed by NicheNet v1; predicted
12. Cort (Cortistatin): listed by NicheNet v1; predicted
13. Cxcl1 (Growth-regulated alpha protein): listed by NicheNet v1; predicted
14. Cxcl10 (C-X-C motif chemokine 10): listed by NicheNet v1; predicted
15. Cxcl11 (C-X-C motif chemokine 11): listed by NicheNet v1; predicted
16. Cxcl12 (Stromal cell-derived factor 1): listed by NicheNet v1; predicted
17. Cxcl13 (C-X-C motif chemokine 13): listed by NicheNet v1; predicted
18. Cxcl16 (C-X-C motif chemokine 16): listed by NicheNet v1; predicted
19. Cxcl2 (C-X-C motif chemokine 2): listed by NicheNet v1; predicted
20. Cxcl5 (C-X-C motif chemokine 5): listed by NicheNet v1; predicted
21. Cxcl9 (C-X-C motif chemokine 9): listed by NicheNet v1; predicted
22. Egf (Pro-epidermal growth factor): listed by NicheNet v1; predicted
23. Gal (Galanin peptides): listed by NicheNet v1; predicted
24. Gm13306: listed by NicheNet v1; predicted
25. Hc: listed by NicheNet v1; predicted
26. Insl5 (Insulin-like peptide INSL5): listed by NicheNet v1; predicted
27. Npy (Pro-neuropeptide Y): listed by NicheNet v1; predicted
28. Pdyn (Proenkephalin-B): listed by NicheNet v1; predicted
29. Penk (Proenkephalin-A): listed by NicheNet v1; predicted
30. Pf4 (Platelet factor 4): listed by NicheNet v1; predicted
31. Pmch (Pro-MCH): listed by NicheNet v1; predicted
32. Pnoc (Prepronociceptin): listed by NicheNet v1; predicted
33. Pomc (Pro-opiomelanocortin): listed by NicheNet v1; predicted
34. Ppbp: listed by NicheNet v1; predicted
35. Ppy (Pancreatic polypeptide prohormone): listed by NicheNet v1; predicted
36. Pyy (Peptide YY): listed by NicheNet v1; predicted
37. Rln3 (Relaxin-3): listed by NicheNet v1; predicted
38. Saa1 (Serum amyloid A-1 protein): listed by NicheNet v1; predicted
39. Slc10a4+Chat: listed by CellChatDB v2; Ach signalling; non-protein signaling; PMID 33674322, 25176177
40. Slc18a3+Chat: listed by CellChatDB v2; Ach signalling; non-protein signaling; PMID 33674322, 25176177
41. Slc5a7+Chat: listed by CellChatDB v2; Ach signalling; non-protein signaling; PMID 33674322, 25176177
42. Sst (Somatostatin): listed by NicheNet v1; predicted
43. Wnt5a (Protein Wnt-5a): listed by NicheNet v1; predicted